The Photo-responsive Transmembrane Anion Transporter (P-TAT) Family (TC 2.B.69)

Transporter Classification Database family. Class 2: Electrochemical Potential-driven Transporters; subclass 2.B: Nonribosomally synthesized porters.

The Photo-responsive Transmembrane Anion Transporter (P-TAT) Family A synthetic molecular machine-like ion transport relay is described in which transporters on opposite sides of a lipid bilayer membrane facilitate transport by passing ions between them (Johnson et al. 2022). By incorporating a photo-responsive telescopic arm into the relay design, this process is reversibly controlled in response to irradiation with blue and green light. Transport occurs only in the extended state when the length of the arm is sufficient to pass the anion between transporters located on opposite sides of the membrane. In contrast, the contracted state of the telescopic arm is too short to mediate effective transport. The system acts as a stimuli-responsive ensemble of machine-like components, reminiscent of robotic arms in a factory assembly line, working cooperatively to mediate ion transport (Johnson et al. 2022).